Organism: Enterobacter sp. (strain 638)

Member: Anhydro-N-acetylmuramic acid kinase, gene anmK (Ent638_1808), UniProt A4W9V7, EC 2.7.1.170
  1,6-anhydro-N-acetyl-beta-muramate + ATP + H2O = N-acetyl-D-muramate 6-phosphate + ADP + H(+) [RHEA:24952]
  Function: Catalyzes the specific phosphorylation of 1,6-anhydro-N-acetylmuramic acid (anhMurNAc) with the simultaneous cleavage of the 1,6-anhydro ring, generating MurNAc-6-P. Is required for the utilization of anhMurNAc either imported from the medium or derived from its own cell wall murein, and thus plays a role in cell wall recycling.
  Evidence for the pathway: by sequence model
Member: N-acetylmuramic acid 6-phosphate etherase, gene murQ (Ent638_3047), UniProt A4WDD1, EC 4.2.1.126
  N-acetyl-D-muramate 6-phosphate + H2O = N-acetyl-D-glucosamine 6-phosphate + (R)-lactate [RHEA:26410]
  Function: Specifically catalyzes the cleavage of the D-lactyl ether substituent of MurNAc 6-phosphate, producing GlcNAc 6-phosphate and D-lactate. Together with AnmK, is also required for the utilization of anhydro-N-acetylmuramic acid (anhMurNAc) either imported from the medium or derived from its own cell wall murein, and thus plays a role in cell wall recycling.
  Evidence for the pathway: by sequence model

Pathway: 1,6-anhydro-N-acetylmuramate degradation (amino-sugar metabolism) in Enterobacter sp. (strain 638).
